Data on one enzyme class from the literature (BRENDA)
Reaction: 1,2-dihydroxy-6-methylcyclohexa-3,5-dienecarboxylate + NAD+ = 3-methylcatechol + NADH + H+ + CO2

Higson, F.K.; Focht, D.D. Degradation of 2-methylbenzoic acid by Pseudomonas cepacia MB2 (1992), Appl. Environ. Microbiol., 58, 194-200.
Organisms: Burkholderia cepacia, Burkholderia cepacia MB2
Substrates and products: 1,2-dihydroxy-6-methylcyclohexa-3,5-dienecarboxylate + NAD+ -> 3-methylcatechol + NADH + CO2 [Burkholderia cepacia, Burkholderia cepacia MB2]

Enzyme: EC 1.3.1.68: 1,2-dihydroxy-6-methylcyclohexa-3,5-dienecarboxylate dehydrogenase.
Class: Oxidoreductases > Acting on the CH-CH group of donors > With NAD+ or NADP+ as acceptor
KEGG pathways: Microbial metabolism in diverse environments